Regulon: Arth_2426 regulon
Species: Janibacter sp. HTCC2649
Database: RegPrecise 3
Biological process: Sugar utilization
Regulator family: LacI
Regulator locus tag: JNB_06194
Regulog: Arth_2426 - Micrococcineae
Regulator type: Transcription factor
Regulation mode: repressor
Size: 7 genes in 2 operons
Method: comparative genomics reconstruction; positions are relative to the first gene's start codon

Regulated operons:
- Arth_2426. Site: TGCGGAGAGCGCTTTCCGCT at -137 (score 5.4). Genes: Arth_2426 (JNB_06194): Sugar utilization transctriptional regulator, LacI family.
- JNB_06199-JNB_06204-JNB_06209-SCO2752-SCO2751-SCO2750. Site: AGCGGAAAGCGCTCTCCGCA at -61 (score 5.4). Genes: JNB_06199: Hydroxymethylpyrimidine ABC transporter, transmembrane component; JNB_06204: Hydroxymethylpyrimidine ABC transporter, substrate-binding component; JNB_06209: Hydroxymethylpyrimidine ABC transporter, ATPase component; SCO2752 (JNB_06214): Predicted glucose-fructose oxidoreductase; SCO2751 (JNB_06219): Conserved hypothetical protein, potentially related to sugar utilization; SCO2750 (JNB_06224): Predicted sugar phosphate isomerases/epimerase.
